Biosynthesis of Stictamycin, Homorableomycin in Streptomyces  sp. 438-3

Organism: Streptomyces  sp. 438-3 (NCBI taxon 2997651)
Biosynthetic class: PKS, Type II aromatic
Locus: TBD. Evidence linking the locus to the compound: Gene expression correlated with compound production [doi:10.1021/acs.jnatprod.2c00801]; Knock-out studies [doi:10.1021/acs.jnatprod.2c00801]; Heterologous expression [doi:10.1021/acs.jnatprod.2c00801]
Annotation: completeness unknown, quality high, entry retired (validation failed).

Compounds
Stictamycin: C18H18O5, 314.1154 Da; SMILES O=C(C)[C@@H]1C2=CC3=CC=CC(O)=C3C(O)=C2C(C[C@@]1(O)CC)=O; structure evidence: NMR [doi:10.1021/acs.jnatprod.2c00801]
Homorableomycin: C20H16O6, 352.0946 Da; SMILES O=C1C2=C(C[C@@](O)(C1)CC)C=C(O)C(C(C3=C(O)C=CC=C34)=O)=C2C4=O; structure evidence: NMR [doi:10.1021/acs.jnatprod.2c00801]

References: doi:10.1021/acs.jnatprod.2c00801